TLR1-TLR10 toll-like receptor complex
Type: complex
Organism: Homo sapiens
Identifier: SIGNOR-C713
Members: TLR10, TLR1

Curated causal relations that act on it:
lipopolysaccharide (small molecule) up-regulates the activity of TLR1-TLR10 toll-like receptor complex (complex) by binding.
  Evidence (PMID 34180006; Homo sapiens): TLR10 may heterodimerize with TLR2 to recognize LPS and heat shock proteins (HSP60) of Helicobacter pylori (H. pylori) to trigger innate immune responses.

TLR1 (Toll-like receptor 1) is a component of TLR1-TLR10 toll-like receptor complex (complex).
  Evidence (PMID 34180006; Homo sapiens): TLR10, another member of the TLR2 subfamily, has high structural homology with TLR1 and TLR6. It can homo-dimerize or heterodimerize with TLR1 and TLR2

TLR10 (Toll-like receptor 10) is a component of TLR1-TLR10 toll-like receptor complex (complex).
  Evidence (PMID 34180006; Homo sapiens): TLR10, another member of the TLR2 subfamily, has high structural homology with TLR1 and TLR6. It can homo-dimerize or heterodimerize with TLR1 and TLR2